Organism: Homo sapiens
Category: Metabolite Pathway / Metabolic

## Summary
Metabolites of Guaifenesin are predicted with biotransformer.

## Proteins
Cytochrome P450 1A2 (CYP1A2, P05177); Cytochrome P450 3A4 (CYP3A4, P08684)

## Compounds and other labels in the diagram
Guaifenesin; Liver

## References
PMID 35536252, PMID 2575218, PMID 3755823, PMID 3462722, PMID 11181494, PMID 3460094, PMID 3267210

Pathway: Guaifenesin Predicted Metabolism Pathway (SMP0174843)